flutolanil
Homo sapiens, Comparative Toxicogenomics Database, MeSH C475882

Flutolanil results in increased expression of mRNA:
- PGR, TFF1 (PMID 17904202)
- CYP3A4 (PMID 17293382)

Flutolanil results in decreased expression of protein:
- ESR1 (PMID 17904202)

Flutolanil results in increased activity of protein:
- PPARG (PMID 20143881)

Interactions in context:
- flutolanil binds to and results in increased activity of ESR1 protein (PMID 17904202)
- flutolanil binds to and results in increased activity of NR1I2 protein (PMID 21115097)

Effects on cell and tissue processes:
- flutolanil affects ATP metabolic process, in Neurons, Cell Line, Transformed, Intracellular Space (PMID 33512557)
- flutolanil affects regulation of mitochondrial membrane potential, in Kidney, Cell Line, Transformed, Mitochondria (PMID 32607615)
- flutolanil affects regulation of mitochondrial membrane potential, in Hep G2 Cells, Mitochondria (PMID 32607615)
